MNXR101287: reaction in the MetaNetX namespace

Reaction: UDP + Nbl4fn4m2masn = UDP-N-acetyl-alpha-D-glucosamine + L4fn4m2masn
Not balanced or not checked.

The same reaction in each source database:
- BiGG M13N14N3T4g: H+ + UDP C9H11N2O12P2 + Nbl4fn4m2masn[g] = UDP-N-acetyl-D-glucosamine + L4fn4m2masn[g]
